S-methyl N,N-diethylthiocarbamate sulfone
Homo sapiens, Comparative Toxicogenomics Database, MeSH C504100

S-methyl N,N-diethylthiocarbamate sulfone results in decreased activity of protein:
- ABCB1 (PMID 16028354)
